Curated chemical-gene interactions, Comparative Toxicogenomics Database
Organism: Homo sapiens

The compound results in decreased expression of:
- BCL2, CASP3, CASP9, MMP2, MMP9 (PMID 24300195)

The compound results in increased cleavage of protein:
- CASP3, CASP9, PARP1 (PMID 34717963)

The compound results in increased expression of protein:
- BAX, MCU (PMID 34717963)

The compound results in decreased expression of protein:
- BCL2, MCL1 (PMID 34717963)

The compound results in increased activity of protein:
- MAPK1, MAPK3 (PMID 24300195)

The compound results in increased expression of:
- RECK (PMID 24300195)

The compound results in decreased phosphorylation of protein:
- STAT3 (PMID 24300195)

Interactions in context:
- [the compound results in increased susceptibility to Doxorubicin] which results in decreased expression of ABCB1 protein (PMID 28987325)
- [the compound results in increased susceptibility to Doxorubicin] which results in decreased phosphorylation of AKT1 protein (PMID 28987325)
- MCU protein affects the reaction [the compound results in increased expression of BAX protein] (PMID 34717963)
- [MCU protein co-treated with Ru 360] inhibits the reaction [the compound results in increased expression of BAX protein] (PMID 34717963)
- MCU protein affects the reaction [the compound results in decreased expression of BCL2 protein] (PMID 34717963)
- [MCU protein co-treated with Ru 360] inhibits the reaction [the compound results in decreased expression of BCL2 protein] (PMID 34717963)
- MCU protein affects the reaction [the compound results in increased cleavage of CASP3 protein] (PMID 34717963)
- [MCU protein co-treated with Ru 360] inhibits the reaction [the compound results in increased cleavage of CASP3 protein] (PMID 34717963)
- MCU protein affects the reaction [the compound results in increased cleavage of CASP9 protein] (PMID 34717963)
- [MCU protein co-treated with Ru 360] inhibits the reaction [the compound results in increased cleavage of CASP9 protein] (PMID 34717963)
- MCU protein affects the reaction [the compound results in decreased expression of MCL1 protein] (PMID 34717963)
- [MCU protein co-treated with Ru 360] inhibits the reaction [the compound results in decreased expression of MCL1 protein] (PMID 34717963)
- MCU protein affects the reaction [the compound results in increased cleavage of PARP1 protein] (PMID 34717963)
- [MCU protein co-treated with Ru 360] inhibits the reaction [the compound results in increased cleavage of PARP1 protein] (PMID 34717963)
- MCU protein promotes the reaction [the compound results in increased expression of MCU protein] (PMID 34717963)
- [the compound results in increased susceptibility to Doxorubicin] which results in decreased expression of RELA protein (PMID 28987325)

Effects on cell and tissue processes:
- the compound results in increased apoptotic process, in Lung, Cell Line, Tumor (PMID 24300195)
- the compound results in increased apoptotic process, in Breast, Cell Line, Tumor (PMID 34717963)
- [the compound results in increased susceptibility to Doxorubicin] which results in increased apoptotic process, in MCF-7 Cells (PMID 28987325)
- [MCU protein co-treated with Ru 360] inhibits the reaction [the compound results in increased apoptotic process], in Breast, Cell Line, Tumor (PMID 34717963)
- the compound results in increased cell death, in MCF-7 Cells (PMID 28987325)
- [the compound results in increased susceptibility to Doxorubicin] which results in decreased cell growth, in MCF-7 Cells (PMID 28987325)
- the compound results in decreased cellular metabolic process, in MCF-7 Cells (PMID 34717963)
- the compound results in decreased cellular metabolic process, in Breast, Cell Line, Tumor (PMID 34717963)
- [the compound affects mitochondrial permeability transition pore complex] which results in increased channel activity, in Breast, Cell Line, Tumor, Mitochondria (PMID 34717963)
- [MCU protein co-treated with Ru 360] inhibits the reaction [[the compound affects mitochondrial permeability transition pore complex] which results in increased channel activity], in Breast, Cell Line, Tumor, Mitochondria (PMID 34717963)
- [the compound affects mitotic cell cycle process] which results in increased G0 to G1 transition, in Breast, Cell Line, Tumor (PMID 34717963)
- [the compound affects mitotic cell cycle process] which results in decreased G2/M transition of mitotic cell cycle, in Breast, Cell Line, Tumor (PMID 34717963)
- the compound affects mitochondrial calcium ion homeostasis, in Breast, Cell Line, Tumor, Mitochondria (PMID 34717963)
- [the compound affects mitochondrial calcium ion homeostasis] which results in increased abundance of Calcium, in Breast, Cell Line, Tumor, Mitochondria (PMID 34717963)
- [MCU protein co-treated with Ru 360] inhibits the reaction [[the compound affects mitochondrial calcium ion homeostasis] which results in increased abundance of Calcium], in Breast, Cell Line, Tumor, Mitochondria (PMID 34717963)
- the compound results in increased mitochondrial depolarization, in Breast, Cell Line, Tumor, Mitochondria (PMID 34717963)
- [MCU protein co-treated with Ru 360] inhibits the reaction [the compound results in increased mitochondrial depolarization], in Breast, Cell Line, Tumor, Mitochondria (PMID 34717963)
- the compound affects mitochondrial permeability transition pore complex, in Breast, Cell Line, Tumor, Mitochondria (PMID 34717963)
- the compound affects mitotic cell cycle process, in Breast, Cell Line, Tumor (PMID 34717963)
- [the compound affects mitotic cell cycle process] which results in decreased mitotic S phase, in Breast, Cell Line, Tumor (PMID 34717963)
- the compound affects reactive oxygen species metabolic process, in Breast, Cell Line, Tumor, Mitochondria (PMID 34717963)
- [the compound affects reactive oxygen species metabolic process] which results in increased abundance of Superoxides, in Breast, Cell Line, Tumor, Mitochondria (PMID 34717963)
- the compound results in increased reactive oxygen species metabolic process, in Lung, Cell Line, Tumor (PMID 24300195)
- [MCU protein co-treated with Ru 360] inhibits the reaction [[the compound affects reactive oxygen species metabolic process] which results in increased abundance of Superoxides], in Breast, Cell Line, Tumor, Mitochondria (PMID 34717963)

Compound: 2-(1-hydroxy-4-oxocyclohexa-2,5-dienyl)pyran-4-one (MeSH C574037)
